Mink1 (MGI:MGI:1355329)
Organism: Mus musculus
Type: Gene Ontology causal activity model

Annotated activities:
- Mink1 acts causally upstream of or within negative thymic T cell selection [mutant phenotype: PMID 15608642]